Ectonucleotide pyrophosphatase/phosphodiesterase family member 3 (gene ENPP3, UniProt O14638, HMDBP00194, locus 6q22); also called Alkaline phosphodiesterase I, CD203c antigen, E-NPP 3, NPPase, Nucleotide pyrophosphatase, PD-Ibeta, Phosphodiesterase I beta, Phosphodiesterase I/nucleotide pyrophosphatase 3

Organism: Homo sapiens
EC: 3.1.4.1, 3.6.1.-, 3.6.1.9
Location: Secreted; Membrane; Single-pass type II membrane protein (Potential)
General function: Involved in catalytic activity
Specific function: Cleaves a variety of phosphodiester and phosphosulfate bonds including deoxynucleotides, nucleotide sugars, and NAD (By similarity).
Domains: Endonuclease_NS (PF01223), Phosphodiest (PF01663), Somatomedin_B (PF01033)

Reactions
A dinucleotide + Water = mononucleotides (experimental data)
Dinucleotide + Water = Mononucleotide (experimental data; R00056)
reaction R00103 (experimental data)
reaction R00160 (experimental data)
reaction R00287 (experimental data)
reaction R00507 (experimental data)
reaction R03004 (experimental data)
reaction R03036 (experimental data)

Pathways
Nicotinate and nicotinamide metabolism (map00760); Pantothenate and CoA biosynthesis (map00770); Purine metabolism (map00230); Riboflavin metabolism (map00740); Starch and sucrose metabolism (map00500)

Associated metabolites
NAD; Adenosine monophosphate; Adenosine 3',5'-diphosphate; Nicotinamide ribotide; Uridine diphosphate glucose; Uridine 5'-monophosphate; Nicotinic acid mononucleotide; Phosphoadenosine phosphosulfate; Nicotinic acid adenine dinucleotide; FAD; Dephospho-CoA; Pantetheine 4'-phosphate; Sulfate; NADH; Flavin mononucleotide; Glucose 1-phosphate; Water

Gene Ontology
Biological process: nucleoside triphosphate catabolic process; immune response
Cellular component: integral to plasma membrane; perinuclear region of cytoplasm; extracellular region
Function: pattern binding; polysaccharide binding; receptor activity; transmembrane receptor activity; scavenger receptor activity; cation binding; molecular transducer activity; hydrolase activity; catalytic activity; binding; metal ion binding; signal transducer activity; nucleic acid binding; ion binding
Molecular function: scavenger receptor activity; nucleoside-triphosphate diphosphatase activity; NADH pyrophosphatase activity; nucleotide diphosphatase activity; phosphodiesterase I activity; nucleic acid binding; polysaccharide binding; metal ion binding
Process: immune system process; immune response; metabolic process

References
PMID 14574404, PMID 17974005, PMID 9344668, PMID 15072822, PMID 11342463, PMID 15031605